An enzyme

## Reaction
S-adenosyl-L-methionine + 5-guanidino-2-oxopentanoate = S-adenosyl-L-homocysteine + (3R)-5-guanidino-3-methyl-2-oxopentanoate

## Reactions in KEGG
S-Adenosyl-L-methionine + 5-Guanidino-2-oxopentanoate <=> S-Adenosyl-L-homocysteine + (3R)-5-Guanidino-3-methyl-2-oxopentanoate (R09939)

## Substrates
S-adenosyl-L-methionine; 5-guanidino-2-oxopentanoate

## Products
S-adenosyl-L-homocysteine; (3R)-5-guanidino-3-methyl-2-oxopentanoate

Name of this enzyme: 5-guanidino-2-oxopentanoate (3R)-methyltransferase
EC 2.1.1.243
Class: Transferases > Transferring one-carbon groups > Methyltransferases
Systematic name: S-adenosyl-L-methionine:5-guanidino-2-oxopentanoate (3R)-methyltransferase
Also called: mrsA (gene name); argN (gene name); 2-ketoarginine methyltransferase; S-adenosyl-L-methionine:5-carbamimidamido-2-oxopentanoate S-methyltransferase

## Comment
The enzyme is involved in production of the rare amino acid (3R)-3-methyl-L-arginine. The compound is used by the epiphytic bacterium Pseudomonas syringae pv. syringae as an antibiotic against the related pathogenic species Pseudomonas savastanoi pv. glycinea. Other bacteria incorporate the compound into more complex compounds such as the peptidyl nucleoside antibiotic arginomycin.

## Orthologs
2-ketoarginine methyltransferase (mrsA, K16215)

## History
EC 2.1.1.243 created 2012, modified 2024

## References
Braun SD et al. Identification of the biosynthetic gene cluster for 3-methylarginine, a toxin produced by Pseudomonas syringae pv. syringae 22d/93. Appl Environ Microbiol 76:2500-8 (2010) PMID:20190091
Feng J et al. Biosynthesis of the beta-methylarginine residue of peptidyl nucleoside arginomycin in Streptomyces arginensis NRRL 15941. Appl Environ Microbiol 80:5021-7 (2014) PMID:24907335
